Oncostatin M
Mus musculus, Comparative Toxicogenomics Database, MeSH D053683

Interactions in context:
- Oncostatin M promotes the reaction [BRD4 protein binds to SOCS3 promoter] (PMID 24657799)
- STAT3 protein affects the reaction [Oncostatin M promotes the reaction [BRD4 protein binds to SOCS3 promoter]] (PMID 24657799)
- Oncostatin M promotes the reaction [STAT3 protein binds to SOCS3 promoter] (PMID 24657799)

Effects on cell and tissue processes:
- [[EGF protein co-treated with Oncostatin M co-treated with Dexamethasone co-treated with Niacinamide co-treated with Ascorbic Acid] affects the reaction [[HGF protein co-treated with Dimethyl Sulfoxide co-treated with Butyric Acid] results in increased hepatocyte differentiation]] affects the reaction [Arsanilic Acid affects alkaline phosphatase activity], in Embryonic Stem Cells (PMID 23108452)
- [[EGF protein co-treated with Oncostatin M co-treated with Dexamethasone co-treated with Niacinamide co-treated with Ascorbic Acid] affects the reaction [[HGF protein co-treated with Dimethyl Sulfoxide co-treated with Butyric Acid] results in increased hepatocyte differentiation]] affects the reaction [Carbon Tetrachloride affects alkaline phosphatase activity], in Embryonic Stem Cells (PMID 23108452)
- [[EGF protein co-treated with Oncostatin M co-treated with Dexamethasone co-treated with Niacinamide co-treated with Ascorbic Acid] affects the reaction [[HGF protein co-treated with Dimethyl Sulfoxide co-treated with Butyric Acid] results in increased hepatocyte differentiation]] affects the reaction [Fluorouracil affects alkaline phosphatase activity], in Embryonic Stem Cells (PMID 23108452)
- Carbon Tetrachloride inhibits the reaction [[[EGF protein co-treated with Oncostatin M co-treated with Dexamethasone co-treated with Niacinamide co-treated with Ascorbic Acid] affects the reaction [[HGF protein co-treated with Dimethyl Sulfoxide co-treated with Butyric Acid] results in increased hepatocyte differentiation]] which results in increased expression of GATA4 protein], in Embryonic Stem Cells (PMID 23108452)
- Carbon Tetrachloride inhibits the reaction [[[EGF protein co-treated with Oncostatin M co-treated with Dexamethasone co-treated with Niacinamide co-treated with Ascorbic Acid] affects the reaction [[HGF protein co-treated with Dimethyl Sulfoxide co-treated with Butyric Acid] results in increased hepatocyte differentiation]] which results in increased expression of KRT18 protein], in Embryonic Stem Cells (PMID 23108452)
- [EGF protein co-treated with Oncostatin M co-treated with Dexamethasone co-treated with Niacinamide co-treated with Ascorbic Acid] affects the reaction [[HGF protein co-treated with Dimethyl Sulfoxide co-treated with Butyric Acid] results in increased hepatocyte differentiation], in Embryonic Stem Cells (PMID 23108452)
- [[EGF protein co-treated with Oncostatin M co-treated with Dexamethasone co-treated with Niacinamide co-treated with Ascorbic Acid] affects the reaction [[HGF protein co-treated with Dimethyl Sulfoxide co-treated with Butyric Acid] results in increased hepatocyte differentiation]] affects the reaction [Arsanilic Acid affects lactate dehydrogenase activity], in Embryonic Stem Cells (PMID 23108452)
- [[EGF protein co-treated with Oncostatin M co-treated with Dexamethasone co-treated with Niacinamide co-treated with Ascorbic Acid] affects the reaction [[HGF protein co-treated with Dimethyl Sulfoxide co-treated with Butyric Acid] results in increased hepatocyte differentiation]] affects the reaction [Arsanilic Acid affects L-aspartate:2-oxoglutarate aminotransferase activity], in Embryonic Stem Cells (PMID 23108452)
- [[EGF protein co-treated with Oncostatin M co-treated with Dexamethasone co-treated with Niacinamide co-treated with Ascorbic Acid] affects the reaction [[HGF protein co-treated with Dimethyl Sulfoxide co-treated with Butyric Acid] results in increased hepatocyte differentiation]] affects the reaction [Carbon Tetrachloride affects lactate dehydrogenase activity], in Embryonic Stem Cells (PMID 23108452)
- [[EGF protein co-treated with Oncostatin M co-treated with Dexamethasone co-treated with Niacinamide co-treated with Ascorbic Acid] affects the reaction [[HGF protein co-treated with Dimethyl Sulfoxide co-treated with Butyric Acid] results in increased hepatocyte differentiation]] affects the reaction [Carbon Tetrachloride affects L-aspartate:2-oxoglutarate aminotransferase activity], in Embryonic Stem Cells (PMID 23108452)
- [[EGF protein co-treated with Oncostatin M co-treated with Dexamethasone co-treated with Niacinamide co-treated with Ascorbic Acid] affects the reaction [[HGF protein co-treated with Dimethyl Sulfoxide co-treated with Butyric Acid] results in increased hepatocyte differentiation]] affects the reaction [Fluorouracil affects L-aspartate:2-oxoglutarate aminotransferase activity], in Embryonic Stem Cells (PMID 23108452)
- [[EGF protein co-treated with Oncostatin M co-treated with Dexamethasone co-treated with Niacinamide co-treated with Ascorbic Acid] affects the reaction [[HGF protein co-treated with Dimethyl Sulfoxide co-treated with Butyric Acid] results in increased hepatocyte differentiation]] which results in increased expression of GATA4 protein, in Embryonic Stem Cells (PMID 23108452)
- [[EGF protein co-treated with Oncostatin M co-treated with Dexamethasone co-treated with Niacinamide co-treated with Ascorbic Acid] affects the reaction [[HGF protein co-treated with Dimethyl Sulfoxide co-treated with Butyric Acid] results in increased hepatocyte differentiation]] which results in increased expression of KRT18 protein, in Embryonic Stem Cells (PMID 23108452)
- [[EGF protein co-treated with Oncostatin M co-treated with Dexamethasone co-treated with Niacinamide co-treated with Ascorbic Acid] affects the reaction [[HGF protein co-treated with Dimethyl Sulfoxide co-treated with Butyric Acid] results in increased hepatocyte differentiation]] which results in increased secretion of ALB protein, in Embryonic Stem Cells (PMID 23108452)
- Fluorouracil inhibits the reaction [[[EGF protein co-treated with Oncostatin M co-treated with Dexamethasone co-treated with Niacinamide co-treated with Ascorbic Acid] affects the reaction [[HGF protein co-treated with Dimethyl Sulfoxide co-treated with Butyric Acid] results in increased hepatocyte differentiation]] which results in increased expression of GATA4 protein], in Embryonic Stem Cells (PMID 23108452)
- Fluorouracil inhibits the reaction [[[EGF protein co-treated with Oncostatin M co-treated with Dexamethasone co-treated with Niacinamide co-treated with Ascorbic Acid] affects the reaction [[HGF protein co-treated with Dimethyl Sulfoxide co-treated with Butyric Acid] results in increased hepatocyte differentiation]] which results in increased expression of KRT18 protein], in Embryonic Stem Cells (PMID 23108452)
